3-phospho-D-glycerate:NAD+ 2-oxidoreductase
KEGG reaction R01513

## Equation
3-Phospho-D-glycerate + NAD+ <=> 3-Phosphonooxypyruvate + NADH + H+

## Compounds
NAD+ (C00003, C21H28N7O14P2)
NADH (C00004, C21H29N7O14P2)
H+ (C00080, H)
3-Phospho-D-glycerate (C00197, C3H7O7P)
3-Phosphonooxypyruvate (C03232, C3H5O7P)

## Substrate-product pairs
NAD+ / NADH (RC00001)
3-Phospho-D-glycerate / 3-Phosphonooxypyruvate (RC00031)

## Pathways
Glycine, serine and threonine metabolism (map00260)
Cysteine and methionine metabolism (map00270)
Methane metabolism (map00680)
Metabolic pathways (map01100)
Biosynthesis of secondary metabolites (map01110)
Microbial metabolism in diverse environments (map01120)
Carbon metabolism (map01200)
Biosynthesis of amino acids (map01230)

## Modules
Serine biosynthesis, glycerate-3P => serine (M00020)

## Enzymes
phosphoglycerate dehydrogenase (EC 1.1.1.95)

## Orthologs
D-3-phosphoglycerate dehydrogenase / 2-oxoglutarate reductase (serA, PHGDH, K00058): human PHGDH; budding yeast SER3, SER33; Arabidopsis PGDH, AT3G19480, EDA9; E. coli serA

## Cross-references
RHEA: 12644
